(R)-3-Hydroxycapryloyl-CoA (cpd12691) in ModelSEED biochemistry

formula C29H46N7O18P3S, charge -4, mass 0.0; SMILES CCCCC[C@@H](O)CC(=O)SCCNC(=O)CCNC(=O)[C@H](O)C(C)(C)COP(=O)([O-])OP(=O)([O-])OC[C@H]1O[C@@H](n2cnc3c(N)ncnc32)[C@H](O)[C@@H]1OP(=O)([O-])[O-]; InChIKey ATVGTMKWKDUCMS-JWBYWSJJSA-J

Synonyms: (3R)-3-hydroxyoctanoyl-CoA; (3R)-hydroxyoctanoyl-CoA; (R)-3-hydroxyoctanoyl-CoA; (R)-3-hydroxyoctanoyl-coenzyme A(4-); 3'-phosphonatoadenosine 5'-{3-[(3R)-3-hydroxy-4-({3-[(2-{[(3R)-3-hydroxyoctanoyl]sulfanyl}ethyl)amino]-3-oxopropyl}amino)-2,2-dimethyl-4-oxobutyl] diphosphate}

KEGG C05278; MetaCyc CPD-14916; ChEBI 74279

Formed in:
- (S)-3-Hydroxycapryloyl-CoA <=> (R)-3-Hydroxycapryloyl-CoA (rxn06778, EC 5.1.2.3)
Consumed in:
- (R)-3-Hydroxycapryloyl-CoA <=> H2O + (2E)-Octenoyl-CoA (rxn42868)
- NAD + (R)-3-Hydroxycapryloyl-CoA <=> NADH + H+ + 3-Oxooctanoyl-CoA (rxn46711)
- NADP + (R)-3-Hydroxycapryloyl-CoA <=> NADPH + H+ + 3-Oxooctanoyl-CoA (rxn52164)